Type: synthetic organic

Targets:
- GluA1 [GRIA1] (antagonist, selective; human)
- GluA2 [GRIA2] (antagonist, selective; human)
- GluA3 [GRIA3] (antagonist, selective; human)
- GluA4 [GRIA4] (antagonist, selective; human)

Ligand: NBQX